Relations of Homo sapiens H1-6 in Comparative Toxicogenomics Database, through Pathway Commons
This database curates links between chemicals and genes. Its gene-to-gene pairs are inferred by rule, often only because both genes are linked to the same chemical, so the cited papers may not show a direct effect.

H1-6 has its expression controlled by PPARA [PMID 19710929].
H1-6 is affected by (-)-epigallocatechin 3-gallate [PMID 31195006]; 2,2',4,4'-Tetrabromodiphenyl ether [PMID 31173147]; 2,3,7,8-tetrachlorodibenzodioxine [PMID 20106945]; 2-palmitoylglycerol [PMID 37199045]; Arsenic [PMID 25304211]; N(alpha)-methyl-L-tryptophan [PMID 31054353]; S-(1,2-dichlorovinyl)-L-cysteine [PMID 35811015]; aflatoxin B1 [PMID 20106945]; caffeine [PMID 31195006]; cisplatin [PMID 27392435]; copper(II) sulfate [PMID 19549813]; cyclosporin A [PMID 27989131]; hydrogen peroxide [PMID 34581912]; lipopolysaccharide [PMID 35811015]; ochratoxin A [PMID 22124623]; paracetamol [PMID 21420995, 29067470]; pirinixic acid [PMID 19710929]; versicolorin A [PMID 32106047].